IRF9 (interferon regulatory factor 9)
Signalling relations curated in SPIKE. Organism: Homo sapiens.

Member of: IFN regulatory factors (family); ISGF3 (complex)
Downstream: IRF9 regulates (effect not stated) STAT. Extracted automatically from Kegg XML filespath:hsa04630
Interacts with: ATXN1 (Y2H) [PMID 16713569, 17145710]; IFNAR2 (IP) [PMID 17923090]; GFI1B (Y2H) [PMID 16713569, 17145710]; IRF9 (IP) [PMID 17923090]; IRF9 (IP) [PMID 17923090]; ATN1 (Y2H) [PMID 16713569, 17145710]